Category: slc5
Organism: Homo sapiens
Source: Surfaceome, functional category of intercellular communication
Parent category: transporter

Members (12):
1. SLC5A1, SLC5A10, SLC5A11, SLC5A12, SLC5A2, SLC5A3, SLC5A4, SLC5A5, SLC5A6, SLC5A7, SLC5A8, SLC5A9